FOXP3 (Homo sapiens): relations recorded in Comparative Toxicogenomics Database
This database curates links between chemicals and genes. Its gene-to-gene pairs are inferred by rule, often only because both genes are linked to the same chemical, so the cited papers may not show a direct effect.

FOXP3 controls expression of BCL2 [PMID 31900833]; BCL2L1 [PMID 31900833]; BTRC [PMID 28867437]; IFNG [PMID 9603733, 10802665, 16038020, 16293671, 17377532, 18567616 and 1 more]; IL17A [PMID 18567616]; IL2 [PMID 16873067, 17377532, 18567616]; MCL1 [PMID 31900833]; MIR183 [PMID 28867437]; SP1 [PMID 28867437]; TNF [PMID 18567616].
FOXP3 has its expression controlled by IFNA1 [PMID 23962110]; IFNA13 [PMID 23962110]; PRKAA1 [PMID 31900833]; TGFB1 [PMID 18567616, 20145137, 20844194].
FOXP3 is affected by (+)-catechin [PMID 24763279]; 1-Hydroxypyrene [PMID 30951957]; 17beta-estradiol [PMID 20130130]; 2,2',4,4',5,5'-hexachlorobiphenyl [PMID 27589886]; 2,3,7,8-tetrachlorodibenzodioxine [PMID 18694728, 27783946]; 2-palmitoylglycerol [PMID 37199045]; 5-aza-2'-deoxycytidine [PMID 18567616, 32905139]; Arsenic [PMID 23962110]; Arsenic Trioxide [PMID 29950232]; N(alpha)-methyl-L-tryptophan [PMID 31054353]; N-acetyl-L-cysteine [PMID 31900833]; SB-202190 [PMID 28867437]; aflatoxin B1 [PMID 27153756, 30157460]; amiodarone [PMID 19774075]; benzo[a]pyrene [PMID 27901495]; calcitriol [PMID 21167785]; carbon monoxide [PMID 29317916, 33603036]; chloroquine [PMID 31900833]; deoxynivalenol [PMID 27757495]; dorsomorphin [PMID 31900833]; fingolimod hydrochloride [PMID 28662296]; fragrance [PMID 24768652]; fulvestrant [PMID 20145137, 31601247]; fumonisin B1 [PMID 27757495]; iron dichloride [PMID 35984750].
FOXP3 is affected by lead(0) [PMID 19921347]; nickel atom [PMID 24768652]; nitrogen dioxide [PMID 29317916]; obeticholic acid [PMID 27939613]; ozone [PMID 29317916, 33603036]; polycyclic arene [PMID 25048800]; progesterone [PMID 20130130]; quinacrine [PMID 28867437]; rotenone [PMID 29955902]; silicon dioxide [PMID 25895662]; simvastatin [PMID 20408897, 20491794]; sirolimus [PMID 20844194]; sodium arsenite [PMID 32905139, 37682722]; tamoxifen [PMID 20145137]; valproic acid [PMID 29154799]; zidovudine [PMID 23962110].